# Serine-palmitoyltransferase (SPTLC1, SPTLC2, ssSPTb) complex

Organism: Homo sapiens
Source: CORUM
Cell line: yeast microsomes expressing human SPT subunits
Purification: two hybrid; far western blotting
Reference: PMID 19416851

Serine palmitoyltransferase (SPT) catalyzes the first committed step in sphingolipid biosynthesis. The two small subunit isoforms of SPT, ssSPTa and ssSPTb, share a conserved hydrophobic central domain predicted to reside in the membrane, and each interacts with both hLCB1 and hLCB2. The resulting four SPT isozymes have distinct Acyl-CoA preferences and synthesize different LCBs ( long-chain bases). The most active and selective isozyme was hLCB1-hLCB2a-ssSPTa showing a strong preference for C16-CoA . The hLCB1-hLCB2b-ssSPTa isozyme used C14-CoA as well. The hLCB1-hLCB2a-ssSPTb enzyme showed a clear preference for C18-CoA, whereas the hLCB1-hLCB2b-ssSPTb multimer displayed an ability to use a broader range of acyl-CoAs, without apparent preference. Isozymes containing the ssSPTb subunit preferred longer acyl-CoAs.

Subunits (3):
- SPTLC1 (serine palmitoyltransferase long chain base subunit 1): Serine palmitoyltransferase 1
- SPTLC2 (serine palmitoyltransferase long chain base subunit 2): Serine palmitoyltransferase 2
- SPTSSB (serine palmitoyltransferase small subunit B): Serine palmitoyltransferase small subunit B

Synonyms: hLCB1-hLCB2a-ssSPTb isozyme; SPT complex
Functions: palmitoyltransferase complex; endoplasmic reticulum; palmitoyltransferase activity; sphingolipid biosynthetic process
Disease: HSAN1 (Hereditary sensory autonomic neuropathy 1) is the result of dominant mutations in hLCB1.It has been presumed that these mutations lead to a 50% decrease in SPT activity in all tissues.
